Xylene degradation
KEGG reference pathway map00622
Class: Metabolism > Xenobiotics biodegradation and metabolism

[Xylene degradation, xylene => methylbenzoate (module M00537)]
1. p-Xylene => 4-Methylbenzyl alcohol. Reaction R05288: p-Xylene + Oxygen + 2 Reduced ferredoxin + 2 H+ <=> 4-Methylbenzyl alcohol + 2 Oxidized ferredoxin + H2O [EC 1.14.15.26]. Catalysed by toluene methyl-monooxygenase (xylM, K15757); toluene methyl-monooxygenase electron transfer component (xylA, K15758).
2. 4-Methylbenzyl alcohol => p-Tolualdehyde. Reaction R05282: 4-Methylbenzyl alcohol + NAD+ <=> p-Tolualdehyde + NADH + H+ [EC 1.1.1.90]. Catalysed by aryl-alcohol dehydrogenase (K00055).
3. p-Tolualdehyde => Toluate. Reaction R05289: p-Tolualdehyde + NADP+ + H2O <=> Toluate + NADPH + H+ [EC 1.2.1.28, 1.2.1.7]. Catalysed by benzaldehyde dehydrogenase (NAD) (xylC, K00141).
4. New starting compound: o-Xylene => 2-Methylbenzyl alcohol. Reaction R05442: o-Xylene + Oxygen + 2 Reduced ferredoxin + 2 H+ <=> 2-Methylbenzyl alcohol + 2 Oxidized ferredoxin + H2O [EC 1.14.15.26]. Catalysed by toluene methyl-monooxygenase (xylM, K15757); toluene methyl-monooxygenase electron transfer component (xylA, K15758).
5. 2-Methylbenzyl alcohol => 2-Methylbenzaldehyde. Reaction R05348: 2-Methylbenzyl alcohol + NAD+ <=> 2-Methylbenzaldehyde + NADH + H+ [EC 1.1.1.90]. Catalysed by aryl-alcohol dehydrogenase (K00055).
6. 2-Methylbenzaldehyde => o-Toluate. Reaction R05663: 2-Methylbenzaldehyde + NADP+ + H2O <=> o-Toluate + NADPH + H+ [EC 1.2.1.28, 1.2.1.7]. Catalysed by benzaldehyde dehydrogenase (NAD) (xylC, K00141).
7. New starting compound: m-Xylene => 3-Methylbenzyl alcohol. Reaction R05443: m-Xylene + Oxygen + 2 Reduced ferredoxin + 2 H+ <=> 3-Methylbenzyl alcohol + 2 Oxidized ferredoxin + H2O [EC 1.14.15.26]. Catalysed by toluene methyl-monooxygenase (xylM, K15757); toluene methyl-monooxygenase electron transfer component (xylA, K15758).
8. 3-Methylbenzyl alcohol => 3-Methylbenzaldehyde. Reaction R05347: 3-Methylbenzyl alcohol + NAD+ <=> 3-Methylbenzaldehyde + NADH + H+ [EC 1.1.1.90]. Catalysed by aryl-alcohol dehydrogenase (K00055).
9. 3-Methylbenzaldehyde => m-Methylbenzoate. Reaction R05664: 3-Methylbenzaldehyde + NADP+ + H2O <=> m-Methylbenzoate + NADPH + H+ [EC 1.2.1.28, 1.2.1.7]. Catalysed by benzaldehyde dehydrogenase (NAD) (xylC, K00141).

[Cumate degradation, p-cumate => 2-oxopent-4-enoate + 2-methylpropanoate (module M00539)]
1. p-Cumate => cis-2,3-Dihydroxy-2,3-dihydro-p-cumate. Reaction R05247: p-Cumate + Oxygen + NADH + H+ <=> cis-2,3-Dihydroxy-2,3-dihydro-p-cumate + NAD+ [EC 1.14.12.25]. Catalysed by p-cumate 2,3-dioxygenase subunit alpha (cmtAb, K10619); p-cumate 2,3-dioxygenase subunit beta (cmtAc, K16303); p-cumate 2,3-dioxygenase ferredoxin component (cmtAd, K16304); p-cumate 2,3-dioxygenase ferredoxin reductase component (cmtAa, K18227).
2. cis-2,3-Dihydroxy-2,3-dihydro-p-cumate => 2,3-Dihydroxy-p-cumate. Reaction R05240: cis-2,3-Dihydroxy-2,3-dihydro-p-cumate + NAD+ <=> 2,3-Dihydroxy-p-cumate + NADH + H+ [EC 1.3.1.58]. Catalysed by 2,3-dihydroxy-2,3-dihydro-p-cumate dehydrogenase (cmtB, K10620).
3. 2,3-Dihydroxy-p-cumate => 2-Hydroxy-3-carboxy-6-oxo-7-methylocta-2,4-dienoate. Reaction R05248: 2,3-Dihydroxy-p-cumate + Oxygen <=> 2-Hydroxy-3-carboxy-6-oxo-7-methylocta-2,4-dienoate [EC 1.13.11.-]. Catalysed by 2,3-dihydroxy-p-cumate/2,3-dihydroxybenzoate 3,4-dioxygenase (cmtC, dhbA, K10621).
4. 2-Hydroxy-3-carboxy-6-oxo-7-methylocta-2,4-dienoate => 2-Hydroxy-6-oxo-7-methylocta-2,4-dienoate. Reaction R05377: 2-Hydroxy-3-carboxy-6-oxo-7-methylocta-2,4-dienoate <=> 2-Hydroxy-6-oxo-7-methylocta-2,4-dienoate + CO2 [EC 4.1.1.-]. Catalysed by HCOMODA/2-hydroxy-3-carboxy-muconic semialdehyde decarboxylase (cmtD, dhbB, K10622).
5. 2-Hydroxy-6-oxo-7-methylocta-2,4-dienoate => 2-Hydroxy-2,4-pentadienoate + 2-Methylpropanoate. Reaction R05364: 2-Hydroxy-6-oxo-7-methylocta-2,4-dienoate + H2O <=> 2-Methylpropanoate + 2-Hydroxy-2,4-pentadienoate [EC 3.7.1.-]. Catalysed by HOMODA hydrolase (cmtE, K10623).

[Cymene degradation, p-cymene => p-cumate (module M00419)]
1. p-Cymene => p-Cumic alcohol. Reaction R05266: p-Cymene + Oxygen + 2 Reduced ferredoxin + 2 H+ <=> p-Cumic alcohol + 2 Oxidized ferredoxin + H2O [EC 1.14.15.25]. Catalysed by p-cymene methyl-monooxygenase (cymAa, K10616); p-cymene methyl-monooxygenase electron transfer component (cymAb, K18293).
2. p-Cumic alcohol => 4-Isopropylbenzaldehyde. Reaction R05232: p-Cumic alcohol + NAD+ <=> 4-Isopropylbenzaldehyde + NADH + H+. Catalysed by p-cumic alcohol dehydrogenase (cymB, K10617).
3. 4-Isopropylbenzaldehyde => p-Cumate. Reaction R05235: 4-Isopropylbenzaldehyde + NAD+ + H2O <=> p-Cumate + NADH + H+ [EC 1.2.1.29]. Catalysed by p-cumic aldehyde dehydrogenase (cymC, K10618).

[Catechol meta-cleavage, catechol => acetyl-CoA / 4-methylcatechol => propanoyl-CoA (module M00569)]
1. Catechol => 2-Hydroxymuconate semialdehyde. Reaction R00816: Catechol + Oxygen <=> 2-Hydroxymuconate semialdehyde [EC 1.13.11.2]. Catalysed by catechol 2,3-dioxygenase (dmpB, xylE, K00446); catechol 2,3-dioxygenase (catE, K07104).
2. 2-Hydroxymuconate semialdehyde => 2-Hydroxymuconate. Reaction R02762: 2-Hydroxymuconate semialdehyde + NAD+ + H2O <=> 2-Hydroxymuconate + NADH + H+ [EC 1.2.1.85]. Catalysed by aminomuconate-semialdehyde/2-hydroxymuconate-6-semialdehyde dehydrogenase (dmpC, xylG, K10217).
3. Reaction R03966: 2-Hydroxymuconate <=> gamma-Oxalocrotonate [EC 5.3.2.6]. Catalysed by 4-oxalocrotonate tautomerase (praC, xylH, K01821). Genes: E. coli pptA.
4. gamma-Oxalocrotonate => 2-Hydroxy-2,4-pentadienoate. Reaction R02602: gamma-Oxalocrotonate <=> 2-Hydroxy-2,4-pentadienoate + CO2 [EC 4.1.1.77]. Catalysed by 2-oxo-3-hexenedioate decarboxylase (dmpH, xylI, K01617).
* Alternative to steps 2-4: 2-Hydroxymuconate semialdehyde => 2-Hydroxy-2,4-pentadienoate. Reaction R02604: 2-Hydroxy-2,4-pentadienoate + Formate <=> 2-Hydroxymuconate semialdehyde + H2O [EC 3.7.1.9]. Catalysed by 2-hydroxymuconate-semialdehyde hydrolase (dmpD, xylF, K10216).
5. 2-Hydroxy-2,4-pentadienoate => 4-Hydroxy-2-oxopentanoate. Reaction R02601: 2-Hydroxy-2,4-pentadienoate + H2O <=> 4-Hydroxy-2-oxopentanoate [EC 4.2.1.80]. Catalysed by 2-keto-4-pentenoate hydratase (mhpD, K02554); 2-oxopent-4-enoate/cis-2-oxohex-4-enoate hydratase (bphH, xylJ, K18364). Genes: E. coli mhpD.
6. 4-Hydroxy-2-oxopentanoate => Pyruvate + Acetaldehyde. Reaction R00750: Acetaldehyde + Pyruvate <=> 4-Hydroxy-2-oxopentanoate [EC 4.1.3.39]. Catalysed by 4-hydroxy 2-oxovalerate aldolase (mhpE, K01666); 4-hydroxy-2-oxovalerate/4-hydroxy-2-oxohexanoate aldolase (bphI, xylK, K18365). Genes: E. coli mhpE.
7. Acetaldehyde <=> Acetyl-CoA. Reaction R00228: Acetaldehyde + CoA + NAD+ <=> Acetyl-CoA + NADH + H+ [EC 1.2.1.10]. Catalysed by acetaldehyde dehydrogenase (mhpF, K04073); acetaldehyde/propanal dehydrogenase (bphJ, xylQ, K18366). Genes: E. coli mhpF.
8. New starting compound: 4-Methylcatechol => 2-Hydroxy-5-methyl-cis,cis-muconic semialdehyde. Reaction R05295: 4-Methylcatechol + Oxygen <=> 2-Hydroxy-5-methyl-cis,cis-muconic semialdehyde [EC 1.13.11.2]. Catalysed by catechol 2,3-dioxygenase (dmpB, xylE, K00446); catechol 2,3-dioxygenase (catE, K07104).
9. 2-Hydroxy-5-methyl-cis,cis-muconic semialdehyde => 2-Hydroxy-5-methyl-cis,cis-muconate. Reaction R05353: 2-Hydroxy-5-methyl-cis,cis-muconic semialdehyde + NAD+ + H2O <=> 2-Hydroxy-5-methyl-cis,cis-muconate + NADH + H+ [EC 1.2.1.85]. Catalysed by aminomuconate-semialdehyde/2-hydroxymuconate-6-semialdehyde dehydrogenase (dmpC, xylG, K10217).
10. Reaction R05389: 2-Hydroxy-5-methyl-cis,cis-muconate <=> 2-Oxo-5-methyl-cis-muconate [EC 5.3.2.6]. Catalysed by 4-oxalocrotonate tautomerase (praC, xylH, K01821). Genes: E. coli pptA.
11. 2-Oxo-5-methyl-cis-muconate => 2-Hydroxy-cis-hex-2,4-dienoate. Reaction R05374: 2-Oxo-5-methyl-cis-muconate <=> 2-Hydroxy-cis-hex-2,4-dienoate + CO2 [EC 4.1.1.77]. Catalysed by 2-oxo-3-hexenedioate decarboxylase (dmpH, xylI, K01617).
* Alternative to steps 9-11: 2-Hydroxy-5-methyl-cis,cis-muconic semialdehyde => 2-Hydroxy-cis-hex-2,4-dienoate. Reaction R05865: 2-Hydroxy-5-methyl-cis,cis-muconic semialdehyde + H2O <=> Formate + 2-Hydroxy-cis-hex-2,4-dienoate [EC 3.7.1.9]. Catalysed by 2-hydroxymuconate-semialdehyde hydrolase (dmpD, xylF, K10216).
12. 2-Hydroxy-cis-hex-2,4-dienoate => 4-Hydroxy-2-oxohexanoic acid. Reaction R05864: 2-Hydroxy-cis-hex-2,4-dienoate + H2O <=> 4-Hydroxy-2-oxohexanoic acid [EC 4.2.1.132]. Catalysed by 2-oxopent-4-enoate/cis-2-oxohex-4-enoate hydratase (bphH, xylJ, K18364).
13. 4-Hydroxy-2-oxohexanoic acid => Pyruvate + Propanal. Reaction R05298: Propanal + Pyruvate <=> 4-Hydroxy-2-oxohexanoic acid [EC 4.1.3.43]. Catalysed by 4-hydroxy-2-oxovalerate/4-hydroxy-2-oxohexanoate aldolase (bphI, xylK, K18365).
14. Propanal <=> Propanoyl-CoA. Reaction R09097: Propanal + NAD+ + CoA <=> Propanoyl-CoA + NADH + H+ [EC 1.2.1.87]. Catalysed by acetaldehyde/propanal dehydrogenase (bphJ, xylQ, K18366).

[Benzoate degradation, benzoate => catechol / methylbenzoate => methylcatechol (module M00551)]
1. Benzoate => (1R,6S)-1,6-Dihydroxycyclohexa-2,4-diene-1-carboxylate. Reaction R05621: Benzoate + NADH + H+ + Oxygen <=> (1R,6S)-1,6-Dihydroxycyclohexa-2,4-diene-1-carboxylate + NAD+ [EC 1.14.12.10]. Catalysed by benzoate/toluate 1,2-dioxygenase subunit alpha (benA-xylX, K05549); benzoate/toluate 1,2-dioxygenase subunit beta (benB-xylY, K05550); benzoate/toluate 1,2-dioxygenase reductase component (benC-xylZ, K05784).
2. (1R,6S)-1,6-Dihydroxycyclohexa-2,4-diene-1-carboxylate => Catechol. Reaction R00813: (1R,6S)-1,6-Dihydroxycyclohexa-2,4-diene-1-carboxylate + NAD+ <=> Catechol + NADH + CO2 + H+ [EC 1.3.1.25]. Catalysed by dihydroxycyclohexadiene carboxylate dehydrogenase (benD-xylL, K05783).
3. New starting compound: Toluate => cis-1,2-Dihydroxy-4-methylcyclohexa-3,5-diene-1-carboxylate. Reaction R05290: Toluate + Oxygen + NADH + H+ <=> cis-1,2-Dihydroxy-4-methylcyclohexa-3,5-diene-1-carboxylate + NAD+ [EC 1.14.12.-]. Catalysed by benzoate/toluate 1,2-dioxygenase subunit alpha (benA-xylX, K05549); benzoate/toluate 1,2-dioxygenase subunit beta (benB-xylY, K05550); benzoate/toluate 1,2-dioxygenase reductase component (benC-xylZ, K05784).
4. cis-1,2-Dihydroxy-4-methylcyclohexa-3,5-diene-1-carboxylate => 4-Methylcatechol. Reaction R05292: cis-1,2-Dihydroxy-4-methylcyclohexa-3,5-diene-1-carboxylate + NAD+ <=> 4-Methylcatechol + CO2 + NADH + H+ [EC 1.3.1.67]. Catalysed by dihydroxycyclohexadiene carboxylate dehydrogenase (benD-xylL, K05783).
5. New starting compound: o-Toluate => 1,2-Dihydroxy-6-methylcyclohexa-3,5-dienecarboxylate. Reaction R05428: o-Toluate + Oxygen + NADH + H+ <=> 1,2-Dihydroxy-6-methylcyclohexa-3,5-dienecarboxylate + NAD+ [EC 1.14.12.-]. Catalysed by benzoate/toluate 1,2-dioxygenase subunit alpha (benA-xylX, K05549); benzoate/toluate 1,2-dioxygenase subunit beta (benB-xylY, K05550); benzoate/toluate 1,2-dioxygenase reductase component (benC-xylZ, K05784).
6. 1,2-Dihydroxy-6-methylcyclohexa-3,5-dienecarboxylate => 2,3-Dihydroxytoluene. Reaction R05314: 1,2-Dihydroxy-6-methylcyclohexa-3,5-dienecarboxylate + NAD+ <=> 2,3-Dihydroxytoluene + NADH + CO2 + H+ [EC 1.3.1.68]. Catalysed by dihydroxycyclohexadiene carboxylate dehydrogenase (benD-xylL, K05783).
7. New starting compound: m-Methylbenzoate => 1,6-Dihydroxy-5-methylcyclohexa-2,4-dienecarboxylate. Reaction R05665: m-Methylbenzoate + NADH + Oxygen + H+ <=> 1,6-Dihydroxy-5-methylcyclohexa-2,4-dienecarboxylate + NAD+ [EC 1.14.12.-]. Catalysed by benzoate/toluate 1,2-dioxygenase subunit alpha (benA-xylX, K05549); benzoate/toluate 1,2-dioxygenase subunit beta (benB-xylY, K05550); benzoate/toluate 1,2-dioxygenase reductase component (benC-xylZ, K05784).
8. 1,6-Dihydroxy-5-methylcyclohexa-2,4-dienecarboxylate => 2,3-Dihydroxytoluene. Reaction R05309: 1,6-Dihydroxy-5-methylcyclohexa-2,4-dienecarboxylate + NAD+ <=> 2,3-Dihydroxytoluene + CO2 + NADH + H+ [EC 1.3.1.-]. Catalysed by dihydroxycyclohexadiene carboxylate dehydrogenase (benD-xylL, K05783).

[Further reactions]
* Toluate => cis-1,2-Dihydroxy-4-methylcyclohexa-3,5-diene-1-carboxylate. Reaction R05291: Toluate + Oxygen + NADPH + H+ <=> cis-1,2-Dihydroxy-4-methylcyclohexa-3,5-diene-1-carboxylate + NADP+ [EC 1.14.12.-]. Catalysed by benzoate/toluate 1,2-dioxygenase subunit alpha (benA-xylX, K05549); benzoate/toluate 1,2-dioxygenase subunit beta (benB-xylY, K05550); benzoate/toluate 1,2-dioxygenase reductase component (benC-xylZ, K05784).
* cis-1,2-Dihydroxy-4-methylcyclohexa-3,5-diene-1-carboxylate => 4-Methylcatechol. Reaction R05293: cis-1,2-Dihydroxy-4-methylcyclohexa-3,5-diene-1-carboxylate + NADP+ <=> 4-Methylcatechol + CO2 + NADPH + H+ [EC 1.3.1.67]. Catalysed by dihydroxycyclohexadiene carboxylate dehydrogenase (benD-xylL, K05783).
* 2,3-Dihydroxytoluene => 2-Hydroxy-6-keto-2,4-heptadienoate. Reaction R04089: 2,3-Dihydroxytoluene + Oxygen <=> 2-Hydroxy-6-keto-2,4-heptadienoate [EC 1.13.11.2, 1.13.11.-]. Catalysed by catechol 2,3-dioxygenase (dmpB, xylE, K00446); catechol 2,3-dioxygenase (catE, K07104); 3-methylcatechol 2,3-dioxygenase (todE, K16270).
* 2-Hydroxy-6-keto-2,4-heptadienoate => 2-Hydroxy-2,4-pentadienoate. Reaction R05138: 2-Hydroxy-2,4-pentadienoate + Acetate <=> 2-Hydroxy-6-keto-2,4-heptadienoate + H2O [EC 3.7.1.25]. Catalysed by 2-hydroxy-6-oxohepta-2,4-dienoate hydrolase (todF, K10702).

[Modules]
* Cumate degradation, p-cumate => 2-oxopent-4-enoate + 2-methylpropanoate (M00539)
* Cymene degradation, p-cymene => p-cumate (M00419)
* Benzoate degradation, benzoate => catechol / methylbenzoate => methylcatechol (M00551)
* Xylene degradation, xylene => methylbenzoate (M00537)
* Catechol meta-cleavage, catechol => acetyl-CoA / 4-methylcatechol => propanoyl-CoA (M00569)

[Related pathways]
* Glycolysis / Gluconeogenesis (map00010)
* Citrate cycle (TCA cycle) (map00020)
* Toluene degradation (map00623)
* Propanoate metabolism (map00640)

[Cross-references]
* GO: 0042184
* UMBBD: mxy oxy pxy pcy tol

[References]
* Haddad S et al. Cloning and expression of the benzoate dioxygenase genes from Rhodococcus sp. strain 19070. Appl Environ Microbiol 67:2507-14 (2001) doi:10.1128/AEM.67.6.2507-2514.2001
* Kim E and Zylstra GJ. Molecular and biochemical characterization of two meta-cleavage dioxygenases involved in biphenyl and m-xylene degradation by Beijerinckia sp. strain B1. J Bacteriol 177:3095-103 (1995) PMID:7768806
* Morasch B et al. Degradation of o-xylene and m-xylene by a novel sulfate-reducer belonging to the genus Desulfotomaculum. Arch Microbiol 181:407-17 (2004) doi:10.1007/s00203-004-0672-6
* Eaton RW. p-Cymene catabolic pathway in Pseudomonas putida F1: cloning and characterization of DNA encoding conversion of p-cymene to p-cumate. J Bacteriol 179:3171-80 (1997) PMID:9150211
* Eaton RW. p-Cumate catabolic pathway in Pseudomonas putida Fl: cloning and characterization of DNA carrying the cmt operon. J Bacteriol 178:1351-62 (1996) PMID:8631713
* PubMed ids linked to this entry: 11375157, 15127183, 7768806, 8631713, 9150211
